hippocalcin-like protein 4
KEGG ortholog K23848
Symbol: HPCAL4

Functional classification:
* KEGG Orthology (KO) > Brite Hierarchies > Protein families: signaling and cellular processes > Domain-containing proteins not elsewhere classified
* Domain-containing proteins not elsewhere classified > EF-hand domain-containing proteins > Calcium binding proteins

Genes in model organisms:
* Homo sapiens (human): HPCAL4
* Mus musculus (house mouse): Hpcal4
* Rattus norvegicus (rat): Hpcal4
* Danio rerio (zebrafish): hpcal4

References:
* Kobayashi M et al. Isolation of two human cDNAs, HLP3 and HLP4, homologous to the neuron-specific calcium-binding protein genes. DNA Seq 9:171-6 (1998) PMID:10520747
